A KEGG ortholog group

Reactions catalysed:
- L-Ornithine <=> L-Proline + Ammonia (R00671)
- L-Arginine + 2 H2O <=> L-Ornithine + CO2 + 2 Ammonia (R13308)

Pathways:
- Arginine biosynthesis (map00220)
- Arginine and proline metabolism (map00330)
- Metabolic pathways (map01100)
- Biosynthesis of secondary metabolites (map01110)

Modules:
- Ornithine-ammonia cycle (M00978)

Functional classification:
- Enzymes > 3. Hydrolases > 3.5  Acting on carbon-nitrogen bonds, other than peptide bonds > 3.5.3  In linear amidines > 3.5.3.27  arginine dihydrolase

The ortholog described above: arginine dihydrolase / ornithine cyclodeaminase
KEGG ortholog K27542
Symbol: argZ
EC: 3.5.3.27, 4.3.1.12

Genes in model organisms:
- Synechocystis sp. PCC 6803: sll1336

Cross-references:
- COG: COG1834 COG1915

References:
- Zhang H et al. The cyanobacterial ornithine-ammonia cycle involves an arginine dihydrolase. Nat Chem Biol 14:575-581 (2018) PMID:29632414
- Burnat M et al. Catabolic pathway of arginine in Anabaena involves a novel bifunctional enzyme that produces proline from arginine. Mol Microbiol 111:883-897 (2019) PMID:30636068
